Ethosuximide
Homo sapiens, Comparative Toxicogenomics Database, MeSH D005013

Ethosuximide affects the expression of mRNA:
- HLA-DMB, HLA-DPA1 (PMID 25811541)

Ethosuximide results in decreased activity of protein:
- CYP19A1 (PMID 17959350)

Interactions in context:
- DKK1 protein inhibits the reaction [Ethosuximide results in decreased phosphorylation of CTNNB1 protein] (PMID 26420483)
- DKK1 protein inhibits the reaction [Ethosuximide results in increased phosphorylation of GSK3B protein] (PMID 26420483)

Effects on cell and tissue processes:
- DKK1 protein inhibits the reaction [Ethosuximide results in increased positive regulation of neuroblast proliferation], in Hippocampus, Neural Stem Cells, Cells, Cultured (PMID 26420483)
- 2-(4-morpholinyl)-8-phenyl-4H-1-benzopyran-4-one inhibits the reaction [Ethosuximide results in increased positive regulation of neuron differentiation], in Hippocampus, Neural Stem Cells, Cells, Cultured (PMID 26420483)
- CTNNB1 promotes the reaction [Ethosuximide results in increased positive regulation of neuron differentiation], in Hippocampus, Neural Stem Cells, Cells, Cultured (PMID 26420483)
- DKK1 protein inhibits the reaction [Ethosuximide results in increased positive regulation of neuron differentiation], in Hippocampus, Neural Stem Cells, Cells, Cultured (PMID 26420483)
